Relations of Homo sapiens LINC01317 in Comparative Toxicogenomics Database, through Pathway Commons

LINC01317 is affected by Aflatoxin B2 alpha [PMID 30157460]; aflatoxin B1 [PMID 30157460]; benzo[a]pyrene [PMID 30157460]; benzo[e]pyrene [PMID 30157460]; methapyrilene [PMID 30157460].